# mannosyltransferase
KEGG ortholog K13001
Symbol: wbyK
EC: 2.4.1.-
